lncRNA–mRNA co–expression network
lncRNAs–mRNAs Co–Expression Network Underlying Childhood B–Cell Acute Lymphoblastic Leukaemia: A Pilot Study. Ornella Affinito, et al. Cancers (Basel). 2020 Sep;12(9):2489. PMC7564554, F7

lncRNA–mRNA co–expression network. Network visualization of the KEGG enriched terms (A) “Hematopoietic cell lineage pathway” and (B) “Pathways in cancer”. The triangle and circular nodes represent mRNAs and lncRNAs, respectively. Red nodes represent increased expression comparing to healthy subjects and blue nodes represent decreased expression comparing to healthy subjects. lncRNA, long non–coding RNA.

Automatic matches of the figure's words to Homo sapiens gene names (unchecked): INAFM2, ETS1, ECE1-AS1, LINC02397, LINC02605
